Glycogen biosynthesis in Halorhodospira halophila (strain DSM 244 / SL1) (Ectothiorhodospira halophila (strain DSM 244 / SL1))

Class: Glycan biosynthesis

Member: Glycogen synthase, gene glgA (Hhal_1104), UniProt A1WW18, EC 2.4.1.21
  [(1->4)-alpha-D-glucosyl](n) + ADP-alpha-D-glucose = [(1->4)-alpha-D-glucosyl](n+1) + ADP + H(+) [RHEA:18189]
  Evidence for the pathway: by sequence model
